MNXR97643: DTDP transport via dCDP antiport

Reaction: dTDP (MNXM152) [side 1] + dCDP (MNXM411) [side 2] = dTDP (MNXM152) [side 2] + dCDP (MNXM411) [side 1]
Mass and charge balanced. Transport between compartments.
Compounds:
- dTDP (MNXM152; chebi:58369), C10H13N2O11P2, charge -3, SMILES CC1=CN([C@H]2C[C@H](O)[C@@H](COP(=O)([O-])OP(=O)([O-])[O-])O2)C(=O)NC1=O
- dCDP (MNXM411; chebi:58593), C9H12N3O10P2, charge -3, SMILES NC1=NC(=O)N([C@H]2C[C@H](O)[C@@H](COP(=O)([O-])OP(=O)([O-])[O-])O2)C=C1

The same reaction in each source database:
- BiGG DNDPt25m (DTDP transport via dCDP antiport): DCDP C9H12N3O10P2 [cytosol] + DTDP C10H13N2O11P2 [mitochondrion] = DTDP C10H13N2O11P2 [cytosol] + DCDP C9H12N3O10P2 [mitochondrion]
- BiGG DNDPt27m (DCDP transport via dTDP antiport): DTDP C10H13N2O11P2 [cytosol] + DCDP C9H12N3O10P2 [mitochondrion] = DCDP C9H12N3O10P2 [cytosol] + DTDP C10H13N2O11P2 [mitochondrion]
- VMH DNDPt25m: dCDP [mitochondrion] + dTDP [cytosol] => dCDP [cytosol] + dTDP [mitochondrion]
- VMH DNDPt27m: dCDP [cytosol] + dTDP [mitochondrion] => dCDP [mitochondrion] + dTDP [cytosol]
